Pathway: pyridoxine 5'-phosphate biosynthesis
Organism: Aquifex aeolicus (strain VF5)

Class: Cofactor biosynthesis

Sub-pathway: pyridoxine 5'-phosphate from D-erythrose 4-phosphate
Step 4 of 5: 4-hydroxythreonine-4-phosphate dehydrogenase, gene pdxA (aq_852), UniProt O67019, EC 1.1.1.262
  4-(phosphooxy)-L-threonine + NAD(+) = 3-amino-2-oxopropyl phosphate + CO2 + NADH [RHEA:32275]
  Cofactors: a divalent metal cation
  Location: Cytoplasm
  Evidence for the pathway: by similarity
Step 5 of 5: Pyridoxine 5'-phosphate synthase, gene pdxJ (aq_1423), UniProt O67417, EC 2.6.99.2
  3-amino-2-oxopropyl phosphate + 1-deoxy-D-xylulose 5-phosphate = pyridoxine 5'-phosphate + phosphate + 2 H2O + H(+) [RHEA:15265]
  Location: Cytoplasm
  Evidence for the pathway: by sequence model
